Relations of Homo sapiens TICRR in PhosphoSitePlus, through Pathway Commons

TICRR has its phosphorylation controlled by CDK2 [PMID 19690332, 20068231, 21646402, 21700459, 21712546, 21983960 and 14 more]; CHEK1 [PMID 20068231, 21851590, 21983960, 22115753, 22251793, 22424773 and 12 more].